Ankrah2021 - Genome scale metabolic model of Drosophila gut microbe Acetobacter pomorum (BioModels MODEL2002040003): Proline metabolism
Organism: Acetobacter pomorum
4 reactions and 3 genes.

1. PUTA3, EC 1.2.1.88
   L-Glutamate 5-semialdehyde + H2O + NAD+ -> L-Glutamate + 2 H+ + NADH  (cytoplasm)
   Genes: ApDm4_2614

2. Aminopeptidase (pro-gly), EC 3.4.11.2
   H2O + L-Prolinylglycine -> Glycine + L-Proline  (cytoplasm)
   Genes: ApDm4_2595 or ApDm4_2457

3. Proline dehydrogenase (q8), EC 1.5.5.2
   L-Proline + Ubiquinone-8 -> 1-Pyrroline-5-carboxylate + H+ + Ubiquinol-8  (cytoplasm)
   Genes: ApDm4_2614

4. 1-pyrroline-5-carboxylate dehydrogenase, EC 1.2.1.88
   1-Pyrroline-5-carboxylate + 2 H2O + NAD+ -> L-Glutamate + H+ + NADH  (cytoplasm)
   Genes: ApDm4_2614

Genes: ApDm4_2614, ApDm4_2595, ApDm4_2457